Sodium Chloride (part 4 of 12)
Homo sapiens, Comparative Toxicogenomics Database, MeSH D012965

- [Sodium Chloride co-treated with pyrogallol 1,3-dimethyl ether] results in increased expression of EPPK1 protein (PMID 38598786)
- [Sodium Chloride co-treated with Furaldehyde] results in decreased expression of EPRS1 protein (PMID 38598786)
- [Sodium Chloride co-treated with Furaldehyde] results in increased expression of and affects the localization of EPRS1 protein (PMID 38598786)
- [Sodium Chloride co-treated with pyrogallol 1,3-dimethyl ether] results in decreased expression of and affects the localization of EPRS1 protein (PMID 38598786)
- [Sodium Chloride co-treated with pyrogallol 1,3-dimethyl ether] results in increased expression of EPRS1 protein (PMID 38598786)
- [Sodium Chloride co-treated with Furaldehyde] results in decreased expression of and affects the localization of ERC2 protein (PMID 38598786)
- [Sodium Chloride co-treated with pyrogallol 1,3-dimethyl ether] results in increased expression of and affects the localization of ERC2 protein (PMID 38598786)
- [Sodium Chloride co-treated with Furaldehyde] results in decreased expression of and affects the localization of ERH protein (PMID 38598786)
- [Sodium Chloride co-treated with pyrogallol 1,3-dimethyl ether] results in increased expression of and affects the localization of ERH protein (PMID 38598786)
- [Sodium Chloride co-treated with Furaldehyde] results in decreased expression of and affects the localization of ERO1A protein (PMID 38598786)
- [Sodium Chloride co-treated with Furaldehyde] results in increased expression of and affects the localization of ERP29 protein (PMID 38598786)
- [Sodium Chloride co-treated with Furaldehyde] results in increased expression of ERP29 protein (PMID 38598786)
- [Sodium Chloride co-treated with pyrogallol 1,3-dimethyl ether] results in decreased expression of ERP29 protein (PMID 38598786)
- [Sodium Chloride co-treated with Furaldehyde] results in decreased expression of and affects the localization of ERP44 protein (PMID 38598786)
- [Sodium Chloride co-treated with Furaldehyde] results in increased expression of ERP44 protein (PMID 38598786)
- [Sodium Chloride co-treated with pyrogallol 1,3-dimethyl ether] results in decreased expression of ERP44 protein (PMID 38598786)
- [Sodium Chloride co-treated with pyrogallol 1,3-dimethyl ether] results in increased expression of and affects the localization of ERP44 protein (PMID 38598786)
- [Sodium Chloride co-treated with Furaldehyde] results in decreased expression of and affects the localization of ESYT1 protein (PMID 38598786)
- [Sodium Chloride co-treated with pyrogallol 1,3-dimethyl ether] results in increased expression of and affects the localization of ESYT1 protein (PMID 38598786)
- [Sodium Chloride co-treated with Furaldehyde] results in decreased expression of and affects the localization of ESYT2 protein (PMID 38598786)
- [Sodium Chloride co-treated with pyrogallol 1,3-dimethyl ether] results in increased expression of and affects the localization of ESYT2 protein (PMID 38598786)
- [Sodium Chloride co-treated with Furaldehyde] results in increased expression of and affects the localization of ETF1 protein (PMID 38598786)
- [Sodium Chloride co-treated with pyrogallol 1,3-dimethyl ether] results in decreased expression of and affects the localization of ETF1 protein (PMID 38598786)
- [Sodium Chloride co-treated with Furaldehyde] results in increased expression of and affects the localization of ETFA protein (PMID 38598786)
- [Sodium Chloride co-treated with pyrogallol 1,3-dimethyl ether] results in decreased expression of and affects the localization of ETFA protein (PMID 38598786)
- [Sodium Chloride co-treated with Furaldehyde] results in increased expression of and affects the localization of ETFB protein (PMID 38598786)
- [Sodium Chloride co-treated with pyrogallol 1,3-dimethyl ether] results in decreased expression of and affects the localization of ETFB protein (PMID 38598786)
- [Sodium Chloride co-treated with pyrogallol 1,3-dimethyl ether] results in increased expression of ETFB protein (PMID 38598786)
- [Sodium Chloride co-treated with Furaldehyde] results in increased expression of and affects the localization of ETHE1 protein (PMID 38598786)
- [Sodium Chloride co-treated with pyrogallol 1,3-dimethyl ether] results in decreased expression of and affects the localization of ETHE1 protein (PMID 38598786)
- [Sodium Chloride co-treated with Furaldehyde] results in decreased expression of EVPL protein (PMID 38598786)
- [Sodium Chloride co-treated with pyrogallol 1,3-dimethyl ether] results in decreased expression of and affects the localization of EVPL protein (PMID 38598786)
- [Sodium Chloride co-treated with pyrogallol 1,3-dimethyl ether] results in increased expression of EVPL protein (PMID 38598786)
- [Sodium Chloride co-treated with Furaldehyde] results in decreased expression of and affects the localization of EWSR1 protein (PMID 38598786)
- [Sodium Chloride co-treated with pyrogallol 1,3-dimethyl ether] results in increased expression of and affects the localization of EWSR1 protein (PMID 38598786)
- [Sodium Chloride co-treated with Furaldehyde] results in increased expression of F11R protein (PMID 38598786)
- [Sodium Chloride co-treated with pyrogallol 1,3-dimethyl ether] results in increased expression of and affects the localization of F11R protein (PMID 38598786)
- [Sodium Chloride co-treated with Furaldehyde] results in increased expression of and affects the localization of FABP5 protein (PMID 38598786)
- [Sodium Chloride co-treated with Furaldehyde] results in increased expression of FABP5 protein (PMID 38598786)
- [Sodium Chloride co-treated with pyrogallol 1,3-dimethyl ether] results in decreased expression of and affects the localization of FABP5 protein (PMID 38598786)
- [Sodium Chloride co-treated with pyrogallol 1,3-dimethyl ether] results in decreased expression of FABP5 protein (PMID 38598786)
- [Sodium Chloride co-treated with pyrogallol 1,3-dimethyl ether] results in increased expression of and affects the localization of FAM120A protein (PMID 38598786)
- [Sodium Chloride co-treated with Furaldehyde] results in increased expression of and affects the localization of FAM162A protein (PMID 38598786)
- [Sodium Chloride co-treated with Furaldehyde] results in increased expression of FAM162A protein (PMID 38598786)
- [Sodium Chloride co-treated with pyrogallol 1,3-dimethyl ether] results in decreased expression of FAM162A protein (PMID 38598786)
- [Sodium Chloride co-treated with Furaldehyde] results in decreased expression of FAM3C protein (PMID 38598786)
- [Sodium Chloride co-treated with Furaldehyde] results in increased expression of and affects the localization of FAM3C protein (PMID 38598786)
- [Sodium Chloride co-treated with pyrogallol 1,3-dimethyl ether] results in increased expression of FAM3C protein (PMID 38598786)
- [Sodium Chloride co-treated with Furaldehyde] results in decreased expression of and affects the localization of FAM83A protein (PMID 38598786)
- [Sodium Chloride co-treated with Furaldehyde] results in decreased expression of FAM83A protein (PMID 38598786)
- [Sodium Chloride co-treated with pyrogallol 1,3-dimethyl ether] results in increased expression of and affects the localization of FAM83A protein (PMID 38598786)
- [Sodium Chloride co-treated with pyrogallol 1,3-dimethyl ether] results in increased expression of FAM83A protein (PMID 38598786)
- [Sodium Chloride co-treated with Furaldehyde] results in decreased expression of FAM83H protein (PMID 38598786)
- [Sodium Chloride co-treated with pyrogallol 1,3-dimethyl ether] results in decreased expression of and affects the localization of FAM83H protein (PMID 38598786)
- [Sodium Chloride co-treated with pyrogallol 1,3-dimethyl ether] results in increased expression of FAM83H protein (PMID 38598786)
- [Sodium Chloride co-treated with Furaldehyde] results in decreased expression of FARSA protein (PMID 38598786)
- [Sodium Chloride co-treated with Furaldehyde] results in increased expression of and affects the localization of FARSA protein (PMID 38598786)
- [Sodium Chloride co-treated with Furaldehyde] results in decreased expression of FARSB protein (PMID 38598786)
- [Sodium Chloride co-treated with Furaldehyde] results in increased expression of and affects the localization of FARSB protein (PMID 38598786)
- [Sodium Chloride co-treated with Furaldehyde] results in decreased expression of FASN protein (PMID 38598786)
- [Sodium Chloride co-treated with Furaldehyde] results in increased expression of and affects the localization of FASN protein (PMID 38598786)
- [Sodium Chloride co-treated with pyrogallol 1,3-dimethyl ether] results in decreased expression of and affects the localization of FASN protein (PMID 38598786)
- [Sodium Chloride co-treated with Furaldehyde] results in decreased expression of and affects the localization of FBL protein (PMID 38598786)
- [Sodium Chloride co-treated with pyrogallol 1,3-dimethyl ether] results in increased expression of and affects the localization of FBL protein (PMID 38598786)
- [Sodium Chloride co-treated with Furaldehyde] results in decreased expression of and affects the localization of FBLIM1 protein (PMID 38598786)
- [Sodium Chloride co-treated with pyrogallol 1,3-dimethyl ether] results in increased expression of and affects the localization of FBLIM1 protein (PMID 38598786)
- [Sodium Chloride co-treated with Furaldehyde] results in increased expression of and affects the localization of FDPS protein (PMID 38598786)
- [Sodium Chloride co-treated with pyrogallol 1,3-dimethyl ether] results in decreased expression of and affects the localization of FDPS protein (PMID 38598786)
- [Sodium Chloride co-treated with pyrogallol 1,3-dimethyl ether] results in decreased expression of FDPS protein (PMID 38598786)
- [Sodium Chloride co-treated with Furaldehyde] results in decreased expression of FDXR protein (PMID 38598786)
- [Sodium Chloride co-treated with pyrogallol 1,3-dimethyl ether] results in increased expression of FDXR protein (PMID 38598786)
- [Sodium Chloride co-treated with Furaldehyde] results in increased expression of and affects the localization of FERMT1 protein (PMID 38598786)
- [Sodium Chloride co-treated with pyrogallol 1,3-dimethyl ether] results in decreased expression of and affects the localization of FERMT1 protein (PMID 38598786)
- 2-(4-morpholinyl)-8-phenyl-4H-1-benzopyran-4-one inhibits the reaction [Sodium Chloride results in increased expression of FGF2 mRNA] (PMID 26800359)
- 4-(5-benzo(1,3)dioxol-5-yl-4-pyridin-2-yl-1H-imidazol-2-yl)benzamide inhibits the reaction [Sodium Chloride results in increased secretion of FGF2 protein] (PMID 26800359)
- Apigenin inhibits the reaction [Sodium Chloride results in increased expression of FGF2 mRNA] (PMID 26800359)
- Dactinomycin inhibits the reaction [Sodium Chloride results in increased expression of FGF2 mRNA] (PMID 26800359)
- Luteolin inhibits the reaction [Sodium Chloride results in increased expression of FGF2 mRNA] (PMID 26800359)
- NFAT5 protein affects the reaction [Sodium Chloride results in increased expression of FGF2 mRNA] (PMID 26800359)
- NFAT5 protein affects the reaction [Sodium Chloride results in increased secretion of FGF2 protein] (PMID 26800359)
- pyrazolanthrone inhibits the reaction [Sodium Chloride results in increased expression of FGF2 mRNA] (PMID 26800359)
- Quercetin inhibits the reaction [Sodium Chloride results in increased expression of FGF2 mRNA] (PMID 26800359)
- SB 203580 inhibits the reaction [Sodium Chloride results in increased expression of FGF2 mRNA] (PMID 26800359)
- [Sodium Chloride co-treated with Furaldehyde] results in increased expression of and affects the localization of FH protein (PMID 38598786)
- [Sodium Chloride co-treated with Furaldehyde] results in increased expression of FKBP3 protein (PMID 38598786)
- [Sodium Chloride co-treated with pyrogallol 1,3-dimethyl ether] results in decreased expression of FKBP3 protein (PMID 38598786)
- [Sodium Chloride co-treated with pyrogallol 1,3-dimethyl ether] results in increased expression of and affects the localization of FKBP3 protein (PMID 38598786)
- [Sodium Chloride co-treated with Furaldehyde] results in increased expression of and affects the localization of FKBP4 protein (PMID 38598786)
- [Sodium Chloride co-treated with pyrogallol 1,3-dimethyl ether] results in decreased expression of and affects the localization of FKBP4 protein (PMID 38598786)
- [Sodium Chloride co-treated with pyrogallol 1,3-dimethyl ether] results in decreased expression of FKBP4 protein (PMID 38598786)
- [Sodium Chloride co-treated with pyrogallol 1,3-dimethyl ether] results in decreased expression of and affects the localization of FKBP5 protein (PMID 38598786)
- [Sodium Chloride co-treated with pyrogallol 1,3-dimethyl ether] results in increased expression of FKBP5 protein (PMID 38598786)
- [Sodium Chloride co-treated with Furaldehyde] results in increased expression of and affects the localization of FLG protein (PMID 38598786)
- [Sodium Chloride co-treated with Furaldehyde] results in increased expression of FLG protein (PMID 38598786)
- [Sodium Chloride co-treated with pyrogallol 1,3-dimethyl ether] results in decreased expression of and affects the localization of FLG protein (PMID 38598786)
- [Sodium Chloride co-treated with pyrogallol 1,3-dimethyl ether] results in decreased expression of FLG protein (PMID 38598786)
- [Sodium Chloride co-treated with Furaldehyde] results in increased expression of and affects the localization of FLG2 protein (PMID 38598786)
- [Sodium Chloride co-treated with pyrogallol 1,3-dimethyl ether] results in decreased expression of and affects the localization of FLG2 protein (PMID 38598786)
- [Sodium Chloride co-treated with Furaldehyde] results in decreased expression of FLII protein (PMID 38598786)
- [Sodium Chloride co-treated with Furaldehyde] results in increased expression of and affects the localization of FLII protein (PMID 38598786)
- [Sodium Chloride co-treated with pyrogallol 1,3-dimethyl ether] results in decreased expression of and affects the localization of FLII protein (PMID 38598786)
- [Sodium Chloride co-treated with Furaldehyde] results in decreased expression of FLNA protein (PMID 38598786)
- [Sodium Chloride co-treated with Furaldehyde] results in increased expression of and affects the localization of FLNA protein (PMID 38598786)
- [Sodium Chloride co-treated with pyrogallol 1,3-dimethyl ether] results in decreased expression of and affects the localization of FLNA protein (PMID 38598786)
- [Sodium Chloride co-treated with pyrogallol 1,3-dimethyl ether] results in increased expression of FLNA protein (PMID 38598786)
- [Sodium Chloride co-treated with Furaldehyde] results in decreased expression of FLNB protein (PMID 38598786)
- [Sodium Chloride co-treated with Furaldehyde] results in increased expression of and affects the localization of FLNB protein (PMID 38598786)
- [Sodium Chloride co-treated with pyrogallol 1,3-dimethyl ether] results in decreased expression of and affects the localization of FLNB protein (PMID 38598786)
- [Sodium Chloride co-treated with pyrogallol 1,3-dimethyl ether] results in increased expression of FLNB protein (PMID 38598786)
- [Sodium Chloride co-treated with Furaldehyde] results in decreased expression of FLNC protein (PMID 38598786)
- [Sodium Chloride co-treated with Furaldehyde] results in increased expression of and affects the localization of FLNC protein (PMID 38598786)
- [Sodium Chloride co-treated with pyrogallol 1,3-dimethyl ether] results in decreased expression of and affects the localization of FLNC protein (PMID 38598786)
- [Sodium Chloride co-treated with Furaldehyde] results in increased expression of and affects the localization of FSCN1 protein (PMID 38598786)
- [Sodium Chloride co-treated with pyrogallol 1,3-dimethyl ether] results in decreased expression of and affects the localization of FSCN1 protein (PMID 38598786)
- [Sodium Chloride co-treated with pyrogallol 1,3-dimethyl ether] results in increased expression of FSCN1 protein (PMID 38598786)
- [Sodium Chloride co-treated with Furaldehyde] results in decreased expression of and affects the localization of FUBP1 protein (PMID 38598786)
- [Sodium Chloride co-treated with Furaldehyde] results in increased expression of FUBP1 protein (PMID 38598786)
- [Sodium Chloride co-treated with pyrogallol 1,3-dimethyl ether] results in decreased expression of FUBP1 protein (PMID 38598786)
- [Sodium Chloride co-treated with pyrogallol 1,3-dimethyl ether] results in increased expression of and affects the localization of FUBP1 protein (PMID 38598786)
- [Sodium Chloride co-treated with Furaldehyde] results in decreased expression of and affects the localization of FUS protein (PMID 38598786)
- [Sodium Chloride co-treated with Furaldehyde] results in increased expression of FUS protein (PMID 38598786)
- [Sodium Chloride co-treated with pyrogallol 1,3-dimethyl ether] results in decreased expression of FUS protein (PMID 38598786)
- [Sodium Chloride co-treated with pyrogallol 1,3-dimethyl ether] results in increased expression of and affects the localization of FUS protein (PMID 38598786)
- [Sodium Chloride co-treated with Furaldehyde] results in decreased expression of and affects the localization of G3BP1 protein (PMID 38598786)
- [Sodium Chloride co-treated with Furaldehyde] results in increased expression of G3BP1 protein (PMID 38598786)
- [Sodium Chloride co-treated with pyrogallol 1,3-dimethyl ether] results in decreased expression of G3BP1 protein (PMID 38598786)
- [Sodium Chloride co-treated with pyrogallol 1,3-dimethyl ether] results in increased expression of and affects the localization of G3BP1 protein (PMID 38598786)
- [Sodium Chloride co-treated with pyrogallol 1,3-dimethyl ether] results in increased expression of and affects the localization of G6PD protein (PMID 38598786)
- [Sodium Chloride co-treated with pyrogallol 1,3-dimethyl ether] results in decreased expression of and affects the localization of GALK1 protein (PMID 38598786)
- [Sodium Chloride co-treated with Furaldehyde] results in decreased expression of and affects the localization of GANAB protein (PMID 38598786)
- [Sodium Chloride co-treated with Furaldehyde] results in increased expression of and affects the localization of GAPDH protein (PMID 38598786)
- [Sodium Chloride co-treated with pyrogallol 1,3-dimethyl ether] results in decreased expression of and affects the localization of GAPDH protein (PMID 38598786)
- [Sodium Chloride co-treated with Furaldehyde] results in increased expression of and affects the localization of GARS1 protein (PMID 38598786)
- [Sodium Chloride co-treated with pyrogallol 1,3-dimethyl ether] results in decreased expression of and affects the localization of GARS1 protein (PMID 38598786)
- [Sodium Chloride co-treated with Furaldehyde] results in decreased expression of GART protein (PMID 38598786)
- [Sodium Chloride co-treated with Furaldehyde] results in increased expression of and affects the localization of GART protein (PMID 38598786)
- [Sodium Chloride co-treated with pyrogallol 1,3-dimethyl ether] results in decreased expression of and affects the localization of GART protein (PMID 38598786)
- [Sodium Chloride co-treated with pyrogallol 1,3-dimethyl ether] results in increased expression of GART protein (PMID 38598786)
- [Sodium Chloride co-treated with Furaldehyde] results in decreased expression of GBE1 protein (PMID 38598786)
- [Sodium Chloride co-treated with Furaldehyde] results in increased expression of and affects the localization of GBE1 protein (PMID 38598786)
- [Sodium Chloride co-treated with pyrogallol 1,3-dimethyl ether] results in decreased expression of and affects the localization of GBE1 protein (PMID 38598786)
- [Sodium Chloride co-treated with pyrogallol 1,3-dimethyl ether] results in increased expression of GBE1 protein (PMID 38598786)
- [Sodium Chloride co-treated with Furaldehyde] results in decreased expression of GBP6 protein (PMID 38598786)
- [Sodium Chloride co-treated with Furaldehyde] results in decreased expression of GCN1 protein (PMID 38598786)
- [Sodium Chloride co-treated with pyrogallol 1,3-dimethyl ether] results in increased expression of GCN1 protein (PMID 38598786)
- [Sodium Chloride co-treated with Furaldehyde] results in increased expression of and affects the localization of GDI2 protein (PMID 38598786)
- [Sodium Chloride co-treated with Furaldehyde] results in increased expression of GDI2 protein (PMID 38598786)
- [Sodium Chloride co-treated with pyrogallol 1,3-dimethyl ether] results in decreased expression of GDI2 protein (PMID 38598786)
- [Sodium Chloride co-treated with Furaldehyde] results in decreased expression of GFPT1 protein (PMID 38598786)
- [Sodium Chloride co-treated with Furaldehyde] results in increased expression of and affects the localization of GFPT1 protein (PMID 38598786)
- [Sodium Chloride co-treated with pyrogallol 1,3-dimethyl ether] results in decreased expression of and affects the localization of GFPT1 protein (PMID 38598786)
- [Sodium Chloride co-treated with Furaldehyde] results in increased expression of and affects the localization of GLG1 protein (PMID 38598786)
- [Sodium Chloride co-treated with Furaldehyde] results in increased expression of GLG1 protein (PMID 38598786)
- [Sodium Chloride co-treated with Furaldehyde] results in increased expression of and affects the localization of GLRX3 protein (PMID 38598786)
- [Sodium Chloride co-treated with Furaldehyde] results in increased expression of GLRX3 protein (PMID 38598786)
- [Sodium Chloride co-treated with pyrogallol 1,3-dimethyl ether] results in decreased expression of and affects the localization of GLRX3 protein (PMID 38598786)
- [Sodium Chloride co-treated with pyrogallol 1,3-dimethyl ether] results in decreased expression of GLRX3 protein (PMID 38598786)
- [Sodium Chloride co-treated with Furaldehyde] results in increased expression of and affects the localization of GLTP protein (PMID 38598786)
- [Sodium Chloride co-treated with Furaldehyde] results in increased expression of and affects the localization of GLUD1 protein (PMID 38598786)
- [Sodium Chloride co-treated with Furaldehyde] results in decreased expression of GM2A protein (PMID 38598786)
- [Sodium Chloride co-treated with Furaldehyde] results in increased expression of and affects the localization of GM2A protein (PMID 38598786)
- [Sodium Chloride co-treated with pyrogallol 1,3-dimethyl ether] results in increased expression of GM2A protein (PMID 38598786)
- [Sodium Chloride co-treated with Furaldehyde] results in decreased expression of and affects the localization of GNA11 protein (PMID 38598786)
- [Sodium Chloride co-treated with pyrogallol 1,3-dimethyl ether] results in increased expression of and affects the localization of GNA11 protein (PMID 38598786)
- [Sodium Chloride co-treated with Furaldehyde] results in decreased expression of and affects the localization of GNA15 protein (PMID 38598786)
- [Sodium Chloride co-treated with pyrogallol 1,3-dimethyl ether] results in increased expression of and affects the localization of GNA15 protein (PMID 38598786)
- [Sodium Chloride co-treated with Furaldehyde] results in decreased expression of and affects the localization of GNAQ protein (PMID 38598786)
- [Sodium Chloride co-treated with pyrogallol 1,3-dimethyl ether] results in increased expression of and affects the localization of GNAQ protein (PMID 38598786)
- [Sodium Chloride co-treated with Furaldehyde] results in decreased expression of and affects the localization of GNAS protein (PMID 38598786)
- [Sodium Chloride co-treated with pyrogallol 1,3-dimethyl ether] results in increased expression of and affects the localization of GNAS protein (PMID 38598786)
- [Sodium Chloride co-treated with Furaldehyde] results in decreased expression of and affects the localization of GNB2 protein (PMID 38598786)
- [Sodium Chloride co-treated with pyrogallol 1,3-dimethyl ether] results in increased expression of and affects the localization of GNB2 protein (PMID 38598786)
- [Sodium Chloride co-treated with Furaldehyde] results in decreased expression of and affects the localization of GNG12 protein (PMID 38598786)
- [Sodium Chloride co-treated with pyrogallol 1,3-dimethyl ether] results in increased expression of and affects the localization of GNG12 protein (PMID 38598786)
- [Sodium Chloride co-treated with pyrogallol 1,3-dimethyl ether] results in decreased expression of and affects the localization of GOLGA2 protein (PMID 38598786)
- [Sodium Chloride co-treated with pyrogallol 1,3-dimethyl ether] results in increased expression of GOLGA2 protein (PMID 38598786)
- [Sodium Chloride co-treated with Furaldehyde] results in increased expression of GOT1 protein (PMID 38598786)
- [Sodium Chloride co-treated with pyrogallol 1,3-dimethyl ether] results in decreased expression of GOT1 protein (PMID 38598786)
- [Sodium Chloride co-treated with Furaldehyde] results in increased expression of and affects the localization of GOT2 protein (PMID 38598786)
- [Sodium Chloride co-treated with pyrogallol 1,3-dimethyl ether] results in increased expression of GPD2 protein (PMID 38598786)
- [Sodium Chloride co-treated with Furaldehyde] results in increased expression of and affects the localization of GPI protein (PMID 38598786)
- [Sodium Chloride co-treated with Furaldehyde] results in increased expression of GPI protein (PMID 38598786)
- [Sodium Chloride co-treated with pyrogallol 1,3-dimethyl ether] results in decreased expression of and affects the localization of GPI protein (PMID 38598786)
- [Sodium Chloride co-treated with pyrogallol 1,3-dimethyl ether] results in decreased expression of GPI protein (PMID 38598786)
- [Sodium Chloride co-treated with Furaldehyde] results in decreased expression of and affects the localization of GRB2 protein (PMID 38598786)
- [Sodium Chloride co-treated with Furaldehyde] results in increased expression of GRB2 protein (PMID 38598786)
- [Sodium Chloride co-treated with pyrogallol 1,3-dimethyl ether] results in decreased expression of GRB2 protein (PMID 38598786)
- [Sodium Chloride co-treated with pyrogallol 1,3-dimethyl ether] results in increased expression of and affects the localization of GRB2 protein (PMID 38598786)
- [Sodium Chloride co-treated with Furaldehyde] results in decreased expression of and affects the localization of GSDME protein (PMID 38598786)
- [Sodium Chloride co-treated with pyrogallol 1,3-dimethyl ether] results in increased expression of and affects the localization of GSDME protein (PMID 38598786)
- [Sodium Chloride co-treated with Furaldehyde] results in increased expression of and affects the localization of GSN protein (PMID 38598786)
- [Sodium Chloride co-treated with Furaldehyde] results in increased expression of GSN protein (PMID 38598786)
- [Sodium Chloride co-treated with pyrogallol 1,3-dimethyl ether] results in decreased expression of and affects the localization of GSN protein (PMID 38598786)
- [Sodium Chloride co-treated with Furaldehyde] results in decreased expression of and affects the localization of GSR protein (PMID 38598786)
- [Sodium Chloride co-treated with pyrogallol 1,3-dimethyl ether] results in increased expression of and affects the localization of GSR protein (PMID 38598786)
- [Sodium Chloride co-treated with pyrogallol 1,3-dimethyl ether] results in decreased expression of and affects the localization of GSTO1 protein (PMID 38598786)
- [Sodium Chloride co-treated with Furaldehyde] results in increased expression of and affects the localization of GSTP1 protein (PMID 38598786)
- [Sodium Chloride co-treated with pyrogallol 1,3-dimethyl ether] results in decreased expression of and affects the localization of GSTP1 protein (PMID 38598786)
- [Sodium Chloride co-treated with Furaldehyde] results in increased expression of H1-0 protein (PMID 38598786)
- [Sodium Chloride co-treated with pyrogallol 1,3-dimethyl ether] results in decreased expression of H1-0 protein (PMID 38598786)
- [Sodium Chloride co-treated with pyrogallol 1,3-dimethyl ether] results in increased expression of and affects the localization of H1-0 protein (PMID 38598786)
- [Sodium Chloride co-treated with Furaldehyde] results in decreased expression of and affects the localization of H1-4 protein (PMID 38598786)
- [Sodium Chloride co-treated with Furaldehyde] results in increased expression of H1-4 protein (PMID 38598786)
- [Sodium Chloride co-treated with pyrogallol 1,3-dimethyl ether] results in decreased expression of H1-4 protein (PMID 38598786)
- [Sodium Chloride co-treated with pyrogallol 1,3-dimethyl ether] results in increased expression of and affects the localization of H1-4 protein (PMID 38598786)
- [Sodium Chloride co-treated with Furaldehyde] results in increased expression of and affects the localization of H1-5 protein (PMID 38598786)
- [Sodium Chloride co-treated with Furaldehyde] results in increased expression of H1-5 protein (PMID 38598786)
- [Sodium Chloride co-treated with pyrogallol 1,3-dimethyl ether] results in decreased expression of H1-5 protein (PMID 38598786)
- [Sodium Chloride co-treated with pyrogallol 1,3-dimethyl ether] results in increased expression of and affects the localization of H1-5 protein (PMID 38598786)
- [Sodium Chloride co-treated with Furaldehyde] results in decreased expression of and affects the localization of H2AZ1 protein (PMID 38598786)
- [Sodium Chloride co-treated with pyrogallol 1,3-dimethyl ether] results in increased expression of and affects the localization of H2AZ1 protein (PMID 38598786)
- [Sodium Chloride co-treated with Furaldehyde] results in increased expression of H2BK1 protein (PMID 38598786)
